NOP2
Organism: Homo sapiens
Identifier: P46087
Protein name: 28S rRNA (cytosine(4447)-C(5))-methyltransferase

Regulation collected from pathway and interaction resources:
1. MAP3K1 (Mitogen-activated protein kinase kinase kinase 1) acts on NOP2 [PhosphoPoint, SPIKE; PMID 14743216, 17145710]
2. AR (Androgen receptor) regulates transcription of NOP2 [HTRIdb; PMID 20610535]
3. Small molecules without a cited paper, each acts on NOP2: 126941, 13342, 36314 [CancerDrugsDB]
4. Binding partners, no direction known: MCRS1 [HPRD, Lit-BM-17; PMID 9654073]; NIP7 [HINT, IntAct; PMID 33961781, 35271311, 37410842, 30021884]; PIK3CA [Cui2007, Wang]; PTK2B [Cui2007, Wang]; SRC [Cui2007, Wang]

Intercellular roles and location: intracellular